# GabR regulon

Organism: Polaromonas naphthalenivorans CJ2
Source: RegPrecise 3
Regulator type: Transcription factor
Size: 7 genes in 1 operons
Method: comparative genomics reconstruction; positions are relative to the first gene's start codon

Regulated operons:
- puuD-puuA-gatP-puuO-puuL-puuM-puuN. Site: AGTGGCAC-(15)-AATGGCAC-(7)-GACCCAAT at -153 (score 12.8). Genes: puuD (Pnap_2865): Gamma-glutamyl-gamma-aminobutyrate hydrolase (EC 3.5.1.94); puuA (Pnap_2864): Gamma-glutamyl-putrescine synthetase (EC 6.3.1.11); gatP (Pnap_2863): Gamma-aminobutyrate transaminase (EC 2.6.1.96); puuO (Pnap_2862): Predicted putrescine ABC transporter, periplasmic binding protein; puuL (Pnap_2861): Predicted putrescine ABC transporter, ATP-binding protein; puuM (Pnap_2860): Predicted putrescine ABC transporter, permease component; puuN (Pnap_2859): Predicted putrescine ABC transporter, permease component.

Biological process: Gamma-aminobutyrate utilization
Effector: Gamma-aminobutyric acid
Regulator family: GntR/MocR
Regulator locus tag: Pnap_2866
Regulog: GabR - Comamonadaceae
